selenomethylselenocysteine
Mus musculus, Comparative Toxicogenomics Database, MeSH C002979

Selenomethylselenocysteine results in decreased expression of protein:
- Ar, Klkb1 (PMID 16637076)
- Prkce, Prkcz (PMID 10656618)
- Spp1 (PMID 15318939)

Selenomethylselenocysteine results in increased expression of mRNA:
- Ddit3, Gadd45a, Ppp1r15a (PMID 10656618)

Selenomethylselenocysteine metabolite results in increased expression of protein:
- Bmf (PMID 25321483)

Selenomethylselenocysteine results in increased activity of protein:
- Casp3 (PMID 15318939)

Interactions in context:
- selenomethylselenocysteine inhibits the reaction [Diethylhexyl Phthalate results in increased expression of ALOX12 protein] (PMID 39360521)
- selenomethylselenocysteine inhibits the reaction [Diethylhexyl Phthalate results in increased expression of ALOX15 protein] (PMID 39360521)
- selenomethylselenocysteine inhibits the reaction [Diethylhexyl Phthalate results in increased expression of ASCL4 protein] (PMID 39360521)
- selenomethylselenocysteine results in decreased phosphorylation of and results in decreased activity of CDK2 protein (PMID 10656618)
- selenomethylselenocysteine inhibits the reaction [Diethylhexyl Phthalate results in decreased expression of GJA1 protein] (PMID 39360521)
- selenomethylselenocysteine inhibits the reaction [mono-(2-ethylhexyl)phthalate results in decreased expression of GJA1 protein] (PMID 39360521)
- selenomethylselenocysteine inhibits the reaction [Diethylhexyl Phthalate results in decreased expression of GPX4 protein] (PMID 39360521)
- selenomethylselenocysteine inhibits the reaction [mono-(2-ethylhexyl)phthalate results in decreased expression of GPX4 protein] (PMID 39360521)
- selenomethylselenocysteine inhibits the reaction [mono-(2-ethylhexyl)phthalate results in decreased expression of HMOX1 protein] (PMID 39360521)
- selenomethylselenocysteine inhibits the reaction [mono-(2-ethylhexyl)phthalate results in decreased expression of NFE2L2 protein] (PMID 39360521)
- selenomethylselenocysteine inhibits the reaction [Lipopolysaccharides results in increased localization of NFKB1 protein] (PMID 21213327)
- selenomethylselenocysteine inhibits the reaction [Lipopolysaccharides results in increased expression of NOS2 mRNA] (PMID 21213327)
- selenomethylselenocysteine inhibits the reaction [Lipopolysaccharides results in increased expression of NOS2 protein] (PMID 21213327)
- selenomethylselenocysteine inhibits the reaction [Diethylhexyl Phthalate results in decreased expression of OCLN protein] (PMID 39360521)
- selenomethylselenocysteine inhibits the reaction [mono-(2-ethylhexyl)phthalate results in decreased expression of OCLN protein] (PMID 39360521)
- selenomethylselenocysteine inhibits the reaction [Lipopolysaccharides results in increased localization of RELA protein] (PMID 21213327)
- SLC6A19 protein results in increased uptake of selenomethylselenocysteine (PMID 18845132)
- SLC6A20B protein results in increased uptake of selenomethylselenocysteine (PMID 18845132)
- selenomethylselenocysteine inhibits the reaction [Diethylhexyl Phthalate results in decreased expression of TJP1 protein] (PMID 39360521)
- selenomethylselenocysteine inhibits the reaction [mono-(2-ethylhexyl)phthalate results in decreased expression of TJP1 protein] (PMID 39360521)

Effects on cell and tissue processes:
- selenomethylselenocysteine inhibits the reaction [[Diethylhexyl Phthalate affects glutathione metabolic process] which results in decreased abundance of Glutathione], in Testis (PMID 39360521)
- selenomethylselenocysteine inhibits the reaction [[mono-(2-ethylhexyl)phthalate affects glutathione metabolic process] which results in decreased abundance of Glutathione], in Sertoli Cells, Cell Line, Transformed (PMID 39360521)
- selenomethylselenocysteine inhibits the reaction [Diethylhexyl Phthalate results in decreased glutathione peroxidase activity], in Testis (PMID 39360521)
- selenomethylselenocysteine inhibits the reaction [[Diethylhexyl Phthalate affects iron ion homeostasis] which results in increased abundance of Iron], in Testis (PMID 39360521)
- selenomethylselenocysteine inhibits the reaction [[Diethylhexyl Phthalate results in increased lipid oxidation] which results in increased abundance of Malondialdehyde], in Testis (PMID 39360521)
- selenomethylselenocysteine inhibits the reaction [[mono-(2-ethylhexyl)phthalate results in increased lipid oxidation] which results in increased abundance of Malondialdehyde], in Sertoli Cells, Cell Line, Transformed (PMID 39360521)
- selenomethylselenocysteine inhibits the reaction [Diethylhexyl Phthalate results in decreased mitochondrion organization], in Testis (PMID 39360521)
- selenomethylselenocysteine metabolite results in increased positive regulation of histone H3-K9 acetylation, in Colon (PMID 25321483)
- selenomethylselenocysteine inhibits the reaction [[Diethylhexyl Phthalate affects protein modification process] which results in increased abundance of 4-hydroxy-2-nonenal], in Testis (PMID 39360521)
- selenomethylselenocysteine inhibits the reaction [[mono-(2-ethylhexyl)phthalate affects protein modification process] which results in increased abundance of 4-hydroxy-2-nonenal], in Sertoli Cells, Cell Line, Transformed (PMID 39360521)
- selenomethylselenocysteine inhibits the reaction [[mono-(2-ethylhexyl)phthalate results in increased reactive oxygen species metabolic process] which results in increased abundance of Reactive Oxygen Species], in Sertoli Cells, Cell Line, Transformed (PMID 39360521)
- selenomethylselenocysteine inhibits the reaction [Diethylhexyl Phthalate results in decreased superoxide dismutase activity], in Testis (PMID 39360521)
